Pathway figure: SARS-CoV-2 accessory proteins in immune evasion
Paper: The role of SARS-CoV-2 accessory proteins in immune evasion. Milad Zandi, et al. Biomed Pharmacother. 2022 Dec;156:113889-113889. PMC9574935, F1
Possible Homo sapiens genes, matched automatically to the figure's text: JAK1, TRIM25, MAVS, IRF3

Caption: A diagram illustrates the mechanisms the SARS-CoV-2 virus uses to evade the innate immune response. SARS-CoV-2 has employed various strategies to block innate immune responses and promote effective replication. To develop new vaccines and therapeutic strategies against recently emerging variants, it is necessary to comprehend how SARS-CoV-2 influences innate immunity. [NOTE: IFN: Interferon; STAT1/ 2: Signal transducer and activator of transcription 1/ 2; JAK 1: Janus kinase 1; ISG: interferon-stimulated gene; NPC: nuclear pore complex; ISRE: Interferon-sensitive response element; MAVS: Mitochondrial antiviral signaling; TOM70: Translocase of outer mitochondrial membrane 70; IKK: inhibitor of nuclear factor kappa B kinase)-related kinase; TRAFs: tripartite-motif protein 25 (type I and type II IFN-inducible E3 ligase); RIG-1: retinoic acid-inducible gene I (Type-1 Interferon Pathway); TRIM 25: Tripartite Motif Containing 25; IRF3: Interferon regulatory factor 3].
